Ligand: Pcdhac1
Organism: Mus musculus

Receptors in cell-cell communication lists:
- Pcdhac1: listed by CellChatDB v2; PCDH signalling; cell-cell contact; PMID 35253643, 32694982